mtDNA-STING Axis Mediates Microglial Polarization via IRF3/NFKB Signaling After Ischemic Stroke
mtDNA-STING Axis Mediates Microglial Polarization via IRF3/NF-κB Signaling After Ischemic Stroke. Lingqi Kong, et al. Front Immunol. 2022;13:860977. PMC9017276, F8

Proposed mechanism of STING-mediated microglial polarization following ischemic stroke. I/R injury induces the leakage of mtDNA to cytoplasm and the activation of STING in microglia. Blockade of STING shifts the microglia toward M2 modality through IFR3 and NF-κB, thereby rescuing neuroinflammation and stroke outcomes. mtDNA can promote microglial polarization to the M1 phenotype via activating STING signaling pathway.

Automatic matches of the figure's words to Homo sapiens gene names (unchecked): CGAS, IRF3, ARG1
